Curated chemical-gene interactions, Comparative Toxicogenomics Database
Organism: Homo sapiens

Effects on cell and tissue processes:
- the compound results in increased apoptotic process, in Mammary Glands, Human, Cell Line, Tumor (PMID 14592467)

Compound: 4-hydroxybenzylretinone (MeSH C451736)
